VHR1 (SGD:S000001318)
GO-CAM causal activity model. Organism: Saccharomyces cerevisiae S288C.

Annotated activities:
- VHR1 has DNA-binding transcription factor activity, RNA polymerase II-specific [direct assay: PMID 21278159]
- VHR1 has RNA polymerase II transcription regulatory region sequence-specific DNA binding [direct assay: PMID 16533810]
- VHR1 acts in regulation of transcription by RNA polymerase II (part of cellular response to biotin starvation) [mutant phenotype: PMID 16533810]
- VHR1 acts in positive regulation of transcription by RNA polymerase II [mutant phenotype: PMID 16533810]
Other statements:
- VHR1 (located in cytoplasm) [high throughput direct assay: PMID 14562095]
- VHR1 (located in nucleus) [high throughput direct assay: PMID 14562095]